Receptor: LRRC4C
Organism: Homo sapiens
Protein name: Leucine-rich repeat-containing protein 4C

Ligands in cell-cell communication lists:
- NTNG1 (Netrin-G1): listed by Baccin 2019 (via LIANA), CellTalkDB, ConnectomeDB2025, EMBRACE (via LIANA), HPMR (via LIANA), LIANA consensus, LRdb, NicheNet v1, NicheNet v2, OmniPath ligrecextra, Ramilowski 2015, connectomeDB2020, iTALK; secreted ligand; inferred from the human pair; literature supported; stimulation; PMID 14595443, 25411505, 21946559, 19467332
- NTNG2 (Netrin-G2): listed by CellTalkDB, EMBRACE (via LIANA), LIANA consensus, LRdb, NicheNet v2, OmniPath ligrecextra, Ramilowski 2015, iTALK; putative; PMID 32196115
- CORIN (Atrial natriuretic peptide-converting enzyme): listed by Cellinker (via LIANA), NicheNet v2
- LRRN1 (Leucine-rich repeat neuronal protein 1): listed by Cellinker (via LIANA), NicheNet v2
- NTM (Neurotrimin): listed by Cellinker (via LIANA), NicheNet v2
- SIGLEC15 (Sialic acid-binding Ig-like lectin 15): listed by Cellinker (via LIANA), NicheNet v2
- SIGLEC7 (Sialic acid-binding Ig-like lectin 7): listed by Cellinker (via LIANA), NicheNet v2
- SIGLEC8 (Sialic acid-binding Ig-like lectin 8): listed by Cellinker (via LIANA), NicheNet v2
- BTN3A1 (Butyrophilin subfamily 3 member A1): listed by Cellinker (via LIANA)
- LDLR (Low-density lipoprotein receptor): listed by Cellinker (via LIANA)
- MOG (Myelin-oligodendrocyte glycoprotein): listed by Cellinker (via LIANA)